Pathway: ppGpp biosynthesis
Organism: Streptomyces antibioticus

Class: Purine metabolism

Sub-pathway: ppGpp from GTP
Step 1 of 2: GTP pyrophosphokinase, gene relA, UniProt O85709, EC 2.7.6.5
  GTP + ATP = guanosine 3'-diphosphate 5'-triphosphate + AMP [RHEA:22088]
  Function: In eubacteria ppGpp (guanosine 3'-diphosphate 5'-diphosphate) is a mediator of the stringent response that coordinates a variety of cellular activities in response to changes in nutritional abundance. This enzyme catalyzes the formation of pppGpp which is then hydrolyzed to form ppGpp (By similarity). Is required for actinomycin production.
